Relations between molecules in a Homo sapiens pathway from Biofactoid.
These relations were computed from reaction records, so a cited paper may support only one of the underlying steps.

- superoxide is consumed under control of UCP1.

Genes (1): UCP1
Small molecules (1): superoxide

Pathway: Mitochondrial uncoupling protein 1 antagonizes atherosclerosis by blocking NLRP3 inflammasome-dependent interleukin-1β production.